Organism: Burkholderia orbicola (strain AU 1054)

Member: Anhydro-N-acetylmuramic acid kinase, gene anmK (Bcen_0199), UniProt Q1BZ42, EC 2.7.1.170
  1,6-anhydro-N-acetyl-beta-muramate + ATP + H2O = N-acetyl-D-muramate 6-phosphate + ADP + H(+) [RHEA:24952]
  Function: Catalyzes the specific phosphorylation of 1,6-anhydro-N-acetylmuramic acid (anhMurNAc) with the simultaneous cleavage of the 1,6-anhydro ring, generating MurNAc-6-P. Is required for the utilization of anhMurNAc either imported from the medium or derived from its own cell wall murein, and thus plays a role in cell wall recycling.
  Evidence for the pathway: by sequence model

Pathway: peptidoglycan recycling (cell wall biogenesis) in Burkholderia orbicola (strain AU 1054).
